UBE2V1 (ubiquitin-conjugating enzyme E2 variant 1)
Signalling relations curated in SPIKE. Organism: Homo sapiens.

- Member of: ubc13-uev1a (complex)
- Interacts with: TRIM39 (Y2H) [PMID 19549727]; ZNRF1 (Y2H) [PMID 19549727]; RNF10 (Y2H) [PMID 19549727]; RNF144B (Y2H) [PMID 19549727]; VHL (Y2H) [PMID 17145710]; EPB41 (Y2H) [PMID 17145710, 17353931]; ARIH2 (Y2H) [PMID 19549727]; UBE2N [PMID 11057907]; RNF14 (Y2H) [PMID 19549727]; MID1 (Y2H) [PMID 19549727]; TRIM8 (Y2H) [PMID 19549727]; UBOX5 (Y2H) [PMID 19549727]; ZMYND10 (Y2H) [PMID 19549727]; CSPG4 (Y2H) [PMID 19549727]; BIRC8 (Y2H) [PMID 19549727]; IKBKE (Y2H) [PMID 17145710, 17353931]; DZIP3 (Y2H) [PMID 19549727]; PAK2 (Y2H) [PMID 17145710, 17353931]; BAP1 (Y2H) [PMID 19549727]; TRIM32 (Y2H) [PMID 19549727]; TRIM5 (Y2H) [PMID 19549727]; DTX3 (Y2H) [PMID 19549727]; XIAP (Y2H) [PMID 19549727]; MKRN3 (Y2H) [PMID 19549727]